Vancomycin biosynthetic gene cluster (DoBISCUIT) (part 1 of 3)

Organism: Amycolatopsis orientalis; strain ATCC 19795 (=NBRC 12806)

Genes, in cluster order
- vanH (Vanco_00010, HE589771 175-1215, +): putative D-lactate dehydrogenase. 4.4 resistance
- vanA (Vanco_00020, HE589771 1208-2248, +): putative D-alanine--D-lactate ligase. 4.4 resistance; EC 6.1.2.1
  PMID 9791137: ( , ) Curator's comment: BLAST id82% Amycolatopsis orientalis C329.2_ddlN(ddl, vanA) D-alanine--D-alanine ligase (EC 6.3.2.4) ←HAMAP由来 Vancomycin耐性腸球菌は、D-alanyl-D-lactateで終結するpeptidoglycanの合成を通してglycopeptide抗生物質への高レベル耐性を獲得する。この過程でカギとなる酵素はD-alanyl-D-alanine ligase homologue, VanA or VanBであり、depsipeptide D-alanyl-D-lactateの合成を優先的に触媒する。 VanA and VanB homologueであるDdlNの過剰発現、精製、酵素的特徴づけについて報告。 D-Ala-D-X ligase活性のC末でのKm値は、D-lactateに最も親和性を示す。 ACC O33806 NITE A4793_00320 PmId PMID 9177243: D-Ala-D-Ala ligases from glycopeptide antibiotic-producing organisms are highly homologous to the enterococcal vancomycin-resistance ligases VanA and VanB. (Proc Natl Acad Sci U S A. , 1997) PMID 12060705: Assembling the glycopeptide antibiotic scaffold: The biosynthesis of A47934 from Streptomyces toyocaensis NRRL15009. (Proc Natl Acad Sci U S A. , 2002) Curator's comment: BLAST id74% Streptomyces toyocaensis NRRL 15009_DdlM(ddl) D-alanine--D-alanine ligase (EC 6.3.2.4) ←HAMAP由来 --- [PMID:9177243](1997) 2つのglycopeptide産生生物 ・vancomycinを産生するAmycolatopsis orientalis C329.2から部分的なddlN ・A47934を産生するStreptomyces toyocaensis NRRL 15009から完全なddlM をクローニング。 glycopeptide感受性のS. lividans 1326へddlMをクローニングし、無細胞抽出液でligase活性を測定。DdlMはVanAのように、D-Ala-D-Lac生合成のできるdepsipeptide synthaseであった。 しかしS.lividansでのddlM geneの存在は、A47934 or vancomycin耐性(0.5μg/ml)を与えなかった。これはたぶん、内在性S.lividans D-Ala-D-Alaを切断するためのVanX類似体が必要だからである。 --- [PMID:12060705](2002) A47934の生合成gene clusterの同定論文。 D-Ala-D-lactate ligaseをコードするvanAstを挿入不活化し
- vanX (Vanco_00030, HE589771 2245-2853, +): putative D-alanyl-D-alanine dipeptidase. 4.4 resistance; EC 3.4.13.22
  PMID 17220405: Resistance to glycopeptide antibiotics in the teicoplanin producer is mediated by van gene homologue expression directing the synthesis of a modified cell wall peptidoglycan. (Antimicrob Agents Chemother. , 2007) Curator's comment: BLAST id82% Actinoplanes teichomyceticus_tcp4 Dipeptidase(VanX protein) teicoplaninの産生株A. teichomyceticus ATCC 31121における自己耐性の包括的研究。 vanHat, vanAat, vanXat genesはユニークなpolycistronic mRNAで同時転写されることが示された。 vancomycinまたはteicoplanineを添加してもvanXat転写物量にはほとんど影響がなかったことから、恒常的な転写が示唆された。(data not shown) ACC Q9ZI81 NITE A4793_00330 PmId PMID 9751644: Homologs of the vancomycin resistance D-Ala-D-Ala dipeptidase VanX in Streptomyces toyocaensis, Escherichia coli and Synechocystis: attributes of catalytic efficiency, stereoselectivity and regulation with implications for function. (Chem Biol. , 1998) Curator's comment: BLAST id80% Streptomyces toyocaensis NRRL 15009_vanXst D-ala-D-ala dipeptidase ・Streptomyces toyocaensis (StoVanX) ・Escherichia coli (EcoVanX) ・Synechocystis sp. strain PCC6803 (SynVanX) におけるvanX homologsを明らかにし、D,D-dipeptidase触媒活性を検証。 StoVanXは高効率なD-Ala-D-Ala dipeptidaseであり、D-Ala-D-lactate depsipeptide活性を欠く。 ACC R4SV78 PmId PMID 24884615: Complete genome sequence and comparative genomic analyses of the vancomycin-producing Amycolatopsis orientalis. (BMC Genomics. , 2014) Curator's comment: BLAST id86% Amycolatopsis orientalis HCCB10007_vanX(AORI_1473) vancomycinの大量産生に使用されているA. orientalis ATCC 43491由来工業用菌株HCCB10007の完全ゲノムシークエンス。そこからvcm clu
- vanY (Vanco_00040, HE589771 3008-3571, +): putative D-alanyl-D-alanine carboxypeptidase putative DD-carboxypeptidase. 4.4 resistance; EC 3.4.16.4
  PMID 21690280: Self-resistance and cell wall composition in the glycopeptide producer Amycolatopsis balhimycina. (Antimicrob Agents Chemother. , 2011) Curator's comment: Blast id67% Amycolatopsis balhimycina_vanY Putative VanY-type carboxypeptidase vancomycin様グリコペプチドであるbalhimycinの生合成gene clusterにあるaccessory resistance gene orthologs vanY, vnlR, vnlSの役割を調査。 VanYを過剰発現したE.coliの細胞抽出液は、diacetyl-Lys-D-Ala-D-Alaに対してかなりのDD-carboxypeptidase活性を示すが、diacetyl-Lys-D-Ala-D-Lacでは検出されなかった。よってVanYはDD-carboxypeptidase活性を持ちpeptidoglycan前駆体から末端のD-Alaを切断するが、DD-carboxyesterase活性を持たない。 vanHAX genesを誘導できるStreptomyces coelicolorでのvanYの異種性発現は、balhimycin耐性を拡大した。regulatory two-component system VanRSがないためvanHAX genesが誘導されないglycopeptide感受性mutant S.coelicolor J3201においてvanYを異種性発現しても、balhimycin耐性は与えられなかった。よってS.coelicolorにおいて、vanY単独では耐性を与えることはできず、機能的なvanHAX genesを必要とする。
- vtr (Vanco_00050, HE589771 4842-5807, +): putative transcriptional regulator. 4.1 transcriptional regulator
  PMID 17693715: The border sequence of the balhimycin biosynthesis gene cluster from Amycolatopsis balhimycina contains bbr, encoding a StrR-like pathway-specific regulator. (J Mol Microbiol Biotechnol. , 2007) PMID 17873036: Phosphate-controlled regulator for the biosynthesis of the dalbavancin precursor A40926. (J Bacteriol. , 2007) Curator's comment: BLAST id85% Amycolatopsis balhimycina_bbr StrR family transcriptional regulator --- [PMID: 17693715](2007) vancomycinにとても似たグリコペプチド系抗生物質balhimycinの生合成gene clusterでの解析報告。 StrR-like pathway-specific regulator Bbrを同定し、N末His-tagタンパクとして発現、精製。 Bbrはgene cluster内の自身を含む5つのpromoter領域に特異的なDNA結合を示す。 Bbrの推定コンセンサス配列はStrRのものとは異なる。 --- [PMID: 17873036](2007) glycopeptide regulators間での交差結合にBbrを使用している。 Q7WZ87のコメント参照。 ACC Q7WZ87 NITE A4092_00100 PmId PMID 17873036: Phosphate-controlled regulator for the biosynthesis of the dalbavancin precursor A40926. (J Bacteriol. , 2007) PMID 25986904: Two Master Switch Regulators Trigger A40926 Biosynthesis in Nonomuraea sp. Strain ATCC 39727. (J Bacteriol. , 2015) Curator's comment: BLAST id81% Nonomuraea sp. ATCC 39727_dbv4 Putative regulator StrR family --- [PMID: 17873036](2007) dalbavancinの前駆体であるグリコペプチドA40926の生合成gene(dbv) clusterでコードされるDbv4は、putative helix-turn-helix DNA-binding motifを示し、S. griseusにおいてstreptomycin生合成のtranscriptional activatorであるStrRと配列が似ている。 dbv14-dbv8 and dbv30-dbv35 operonsとdbv4の発現は、リン酸によってnegativeに影響されることがRT-PCR と real-time RT-PCRにより確認された。 Dbv4をN末His-tagタンパクとして発現、精製。Dbv4とDbv4 ortholog 
- pdh (Vanco_00060, HE589771 5919-6758, +): putative prephenate dehydrogenase. Hpg; 2.1 modification addition of extender units; EC 1.3.1.-
  PMID 20570618: Increased glycopeptide production after overexpression of shikimate pathway genes being part of the balhimycin biosynthetic gene cluster. (Metab Eng. , 2010) Curator's comment: BLAST id82% Amycolatopsis balhimycina_pdh Putative prephenate dehydrogenase 3-deoxy-D-arabino-heptulosonate 7-phosphate synthase (dahp) と prephenate dehydrogenase (pdh)についての特徴づけ。 pdhは追加コピーによる過剰発現でも、deletion mutantでも、balhimycin産生に有意な変化は見られなかった。 ACC Q04983 PmId PMID 7916685: ( , ) Curator's comment: BLAST id34% Zymomonas mobilis subsp. mobilis_tyrC Protein TyrC Alternative name(s): Arogenate dehydrogenase(ADH,EC 1.3.1.43) Prephenate dehydrogenase(PDH,EC 1.3.1.12) Cyclohexadienyl dehydrogenase E.coliでtyrCを発現させ、精製し、分子量や活性など見ている。ADHとPDHの活性の割合は3:1で、これらの活性は分離できない。N末にNAD+ binding domainあり。 B. subtilisやS. cerevisiaeのPDH、E.coliやE.herbicolaのbifunctional T-proteinsとはアミノ酸配列の相同性は低い。 tyrosineによるfeedback阻害は受けない。 ACC R4SKG4 PmId PMID 24884615: Complete genome sequence and comparative genomic analyses of the vancomycin-producing Amycolatopsis orientalis. (BMC Genomics. , 2014) Curator's comment: BLAST id88% Amycolatopsis orientalis HCCB10007_(AORI_1476) vancomycinの大量産生に使用されているA. orientalis ATCC 43491由来工業用菌株HCCB10007の完全ゲノムシークエンス。そこからvcm cluster(AORI_1471-1505)を同定し、いくつかの遺伝子のmutantsを作製してin vivo機能を特徴づけている。 AORI_1476(pdh): Prephenate dehydrogenase このORFに関しては配列解析のみ。 Figure 5ではPdhとされていて、L-Hpgの生合成に割り当てられている。 Family/Domain FD IPR003099 Curator's comment: [IPR003099] Prephenate dehydrogenase (Domain) Molecular Func
- abc (Vanco_00070, HE589771 6956-8914, +): putative ABC transporter ATP-binding/permease protein. 4.3 transport
  PMID 24884615: Complete genome sequence and comparative genomic analyses of the vancomycin-producing Amycolatopsis orientalis. (BMC Genomics. , 2014) Curator's comment: BLAST id93% Amycolatopsis orientalis HCCB10007_(AORI_1477) vancomycinの大量産生に使用されているA. orientalis ATCC 43491由来工業用菌株HCCB10007の完全ゲノムシークエンス。そこからvcm cluster(AORI_1471-1505)を同定し、いくつかの遺伝子のmutantsを作製してin vivo機能を特徴づけている。 AORI_1477(gene nameなし): ATP-binding cassette, subfamily B このORFに関しては配列解析のみ。 ACC Q799B1 NITE Balhi_00060 PmId PMID 17693715: The border sequence of the balhimycin biosynthesis gene cluster from Amycolatopsis balhimycina contains bbr, encoding a StrR-like pathway-specific regulator. (J Mol Microbiol Biotechnol. , 2007) PMID 17823795: The ABC transporter Tba of Amycolatopsis balhimycina is required for efficient export of the glycopeptide antibiotic balhimycin. (Appl Microbiol Biotechnol. , 2007) Curator's comment: BLAST id88% Amycolatopsis balhimycina_abc Putative ABC transporter ATP-binding protein --- [PMID: 17693715](2007) vancomycinにとても似たグリコペプチド系抗生物質balhimycinの生合成gene clusterの追加報告。 新たにVanS, VanR, VanY, Bbr, Pdh, Tba, Dahpを同定している。 Tba(651aa) : ABC transporter ATP-binding protein Tbaのpromoter領域にregulator Bbrが結合することが確認されている。 --- [PMID: 17823795](2007) 配列解析から、ABC-transporter様遺伝子によってコードされるTbaはexporterであると示唆された。 E. coliで発現、精製されたTbaは、ATPase活性を有する活性型であることが確認された。 tba不活化mutantは生育やグリコペプチド耐性に影響しなかったが、細胞外balhimycin濃度が減少し、細胞内balhimycin濃度は10倍高くなった。
- vpsA (Vanco_00080, HE589771 8917-18357, +): non-ribosomal peptide synthetase. 1.2 NRPS
  modules and substrates: A1 leucine; 2 beta-hydroxytyrosine(Bht); 3 asparagine
  domain order (lower case is inactive): A - PCP - C - A - PCP - E - C - A - PCP
  PMID 24884615: Complete genome sequence and comparative genomic analyses of the vancomycin-producing Amycolatopsis orientalis. (BMC Genomics. , 2014) Curator's comment: BLAST id83% Amycolatopsis orientalis HCCB10007_(AORI_1478) vancomycinの大量産生に使用されているA. orientalis ATCC 43491由来工業用菌株HCCB10007の完全ゲノムシークエンス。そこからvcm cluster(AORI_1471-1505)を同定し、いくつかの遺伝子のmutantsを作製してin vivo機能を特徴づけている。 AORI_1478(vcmA): Non-ribosomal peptide synthetase vcmAに関しては配列解析のみ。 Figure 5でのVcmAのドメイン構造は、 M1: A-T (Leu1) M2: C-A-T-E (Bht2) M3: C-A-T (Asn3) ACC O52819 NITE Chlor_00030 PmId PMID 10716695: Heterologous expression in Escherichia coli of the first module of the nonribosomal peptide synthetase for chloroeremomycin, a vancomycin-type glycopeptide antibiotic. (Proc Natl Acad Sci U S A. , 2000) Curator's comment: BLAST id82% Amycolatopsis orientalis (Nocardia orientalis) PCZA363.3 chloroeremomycin clusterにおけるORF3/CepAに相当するentry. chloroeremomycinのN末AAはD-methylleucineであるが、対応するmodule 1やその近くにepimerase domainや dual condensation/epimerization domainは見られない。 ・CepA1-575 (A1-PCP1) ・CepA1-1596 (A1-PCP1-C-A2-PCP2) ・CepA1-3158 (full-length = A1-PCP1-C-A2-PCP2-E-C-A3-PCP3) をE. coliで発現、精製して実験に使用している。 CepA1-575によるATP-PPi exchange assaysで、A1 domainの特異性を調査。特異的にL-Leu と D-Leuを活性化し、L-Leuのほうが6倍好まれる。L- or D-N-methylleucineの活性化は見られない。 balhimycinでの実験結果をふまえ、Leuのメチル化はheptapeptide合成と酸化的環化の後に起こることが示された。 LeuのL→Dへのepimerizationのタイミングについても検討しているが、実験確認はしていない。transで働くE domainか、clusterの外側にあるracemaseが作用するのかもしれない。 CepA1-575をCoA and Sfpで処理するとhol
- vpsB (Vanco_00090, HE589771 19050-31226, +): non-ribosomal peptide synthetase. 1.2 NRPS
  modules and substrates: A4 L-4-hydroxyphenylglycine(Hpg); 5 L-4-hydroxyphenylglycine(Hpg); 6 beta-hydroxytyrosine(Bht)
  domain order (lower case is inactive): C - A - PCP - E - C - A - PCP - E - C - A - PCP
  PMID 24884615: Complete genome sequence and comparative genomic analyses of the vancomycin-producing Amycolatopsis orientalis. (BMC Genomics. , 2014) Curator's comment: BLAST id85% Amycolatopsis orientalis HCCB10007_(AORI_1479) vancomycinの大量産生に使用されているA. orientalis ATCC 43491由来工業用菌株HCCB10007の完全ゲノムシークエンス。そこからvcm cluster(AORI_1471-1505)を同定し、いくつかの遺伝子のmutantsを作製してin vivo機能を特徴づけている。 AORI_1479(vcmB): Non-ribosomal peptide synthetase vcmBに関しては配列解析のみ。 Figure 5でのVcmBのドメイン構造は、 M4: C-A-T-E (Hpg4) M5: C-A-T-E (Hpg5) M6: C-A-T (Bht6) ACC Q939Z0 NITE Balhi_00080 PmId PMID 11932455: Nonribosomal biosynthesis of vancomycin-type antibiotics: a heptapeptide backbone and eight peptide synthetase modules. (Microbiology. , 2002) Curator's comment: BLAST id84% Amycolatopsis balhimycina_bpsB Peptide synthetase balhimycin生合成gene clusterにおけるbpsA, bpsB, bpsC, bpsD, orf1の同定。 bpsB disruption mutantは抗菌活性のある化合物を産生しなかった。 modules 4 and 5 は L-4-hydroxyphenylglycineを、module 6 は beta-hydroxytyrosineを活性化することが、異種性発現して得た各A domainのATP/PP(i) exchange assaysによって測定された。
- vpsC (Vanco_00100, HE589771 31323-36914, +): non-ribosomal peptide synthetase. 1.2 NRPS
  modules and substrates: A7 L-3,5-dihydroxyphenylglycine(Dpg)
  domain order (lower case is inactive): C - A - PCP - X - TE
  PMID 24884615: Complete genome sequence and comparative genomic analyses of the vancomycin-producing Amycolatopsis orientalis. (BMC Genomics. , 2014) Curator's comment: BLAST id89% Amycolatopsis orientalis HCCB10007_(AORI_1480) vancomycinの大量産生に使用されているA. orientalis ATCC 43491由来工業用菌株HCCB10007の完全ゲノムシークエンス。そこからvcm cluster(AORI_1471-1505)を同定し、いくつかの遺伝子のmutantsを作製してin vivo機能を特徴づけている。 AORI_1480(vcmC): Non-ribosomal peptide synthetase vcmCに関しては配列解析のみ。 Figure 5でのVcmCのドメイン構造は、 M7: C-A-T-C-TE (Dpg7) ACC Q939Y9 NITE Balhi_00090 PmId PMID 11932455: Nonribosomal biosynthesis of vancomycin-type antibiotics: a heptapeptide backbone and eight peptide synthetase modules. (Microbiology. , 2002) PMID 15651041: The biosynthesis of vancomycin-type glycopeptide antibiotics--a model for oxidative side-chain cross-linking by oxygenases coupled to the action of peptide synthetases. (Chembiochem. , 2005) PMID 17506888: Phylogenetic analysis of condensation domains in NRPS sheds light on their functional evolution. (BMC Evol Biol. , 2007) Curator's comment: BLAST id87% Amycolatopsis balhimycina_bpsC Peptide synthetase --- [PMID: 11932455](2002) balhimycin生合成gene clusterにおけるbpsA, bpsB, bpsC, bpsD, orf1の同定。 BpsCのドメイン構造は、 module 7: C-A-T-C-TE adenylation(A) domainのselectivity-conferring codeを確認している。 bpsC in-frame deletion mutantは抗菌活性のある化合物を産生しなかった。 module 7 は L-3,5-dihydroxyphenylglycine(Dpg)を活性化することが、異種性発現して得たA domainのATP/PP(i) exchange assaysによって測定された。 thiolation(T) domainとthioesterase(TE) domainの間にあるC do
- ORF127 (Vanco_00110, HE589771 36911-37120, +): MbtH-like protein. 1.4 Other
  PMID 21826462: Function of MbtH homologs in nonribosomal peptide biosynthesis and applications in secondary metabolite discovery. (J Ind Microbiol Biotechnol. , 2011) PMID 21890635: Role of MbtH-like proteins in the adenylation of tyrosine during aminocoumarin and vancomycin biosynthesis. (J Biol Chem. , 2011) Curator's comment: A. orientalis ATCC 19795でのvancomycin生合成 gene clusterとして配列が登録されているが、cluster報告論文なし。 --- [PMID: 21826462](2011) mbtH homologsに関するレビュー。 いくつかのケースで、MbtH-like proteinsはそれらの同族ペプチドの生合成に必要とされ、非同族MbtH-like proteinsは部分的に相補的であることが示されている。 いくつかのMbtHタンパク(PacJなど)はアデニル化反応を促進することが生化学的に示されている。 Q8RN06の配列AAL90876は、vancomycin clusterのmbtH homologsとして配列解析に使用されている。 --- [PMID: 21890635](2011) aminocoumarin抗生物質やグリコペプチド系抗生物質の生合成において、Tyrアデニル化酵素はその活性にモル比率1:1のMbtH-like proteinを必要とする。 MbtH-like proteinとして使用されているOrf1vanがこのORFに相当する。対応するTyrアデニル化酵素として使用されているのは、Chloroeremomycin cluster geneのPCZA361.18(Chlor_00200)である。 Related Reference ACC R4SKG8 PmId PMID 24884615: Complete genome sequence and comparative genomic analyses of the vancomycin-producing Amycolatopsis orientalis. (BMC Genomics. , 2014) Curator's comment: BLAST id88% Amycolatopsis orientalis HCCB10007_mbtH(AORI_1481) vancomycinの大量産生に使用されているA. orientalis ATCC 43491由来工業用菌株HCCB10007の完全ゲノムシークエンス。そこからvcm cluster(AORI_1471-1505)を同定し、いくつかの遺伝子のmutantsを作製してin vivo機能を特徴づけている。 AORI_1481(mbtH): MbtH protein mbtHに関しては配列解析のみ。 ACC Q939Y8 NITE Balhi_00100 PmId PMID 11932455: Nonribosomal biosynthesis of vancomycin-type antibiotics: a heptape
- oxyA (Vanco_00120, HE589771 37258-38433, +): putative cytochrome P450. 2nd cross-linking D-O-E ring; 3.3 modification reduction
  comment BLAST id100% Amycolatopsis orientalis_cyp165A3(oxyA) Cytochrome P450 165A3 (Vancomycin biosynthesis protein OxyA) G4V4R4とAA配列は全く同じ。 --- [PMID: 12207020](2002) A. orientalis DSM40040でのoxyA, oxyB, and oxyCのクローニングとシークエンス。 OxyAに関しては配列解析のみ。 ACC O87673 NITE Balhi_00110 PmId PMID 10390204: Identification and analysis of the balhimycin biosynthetic gene cluster and its use for manipulating glycopeptide biosynthesis in Amycolatopsis mediterranei DSM5908. (Antimicrob Agents Chemother. , 1999) PMID 11353482: The Biosynthesis of Vancomycin-Type Glycopeptide Antibiotics-New Insights into the Cyclization Steps This work was supported by the Deutsche Forschungsgemeinschaft (SFB 323). We thank M. Schierle, Dr. S. Stevanovic and Prof. H.-G. Rammensee for help with Edman degradation and J. Turner, Prof. B. List and Prof. D. Boger (La Jolla, USA) for discussions on the work. (Angew Chem Int Ed Engl. , 2001) PMID 12404385: The Biosynthesis of Vancomycin-Type Glycopeptide Antibiotics-The Order of the Cyclization Steps This work was supported by the Deutsche Forschungsgemeinschaft (SFB 323) and by a grant of the EU (MEGATOP, QLK3-1999-00650). R. D. S. gratefully acknowledges the support of a Feodor-Lynen Fellowship granted by the Alexander-von-Humboldt Stiftung. We thank Corina Bihlmaier and Volker Pfeifer for help with transformation and Southern hybridization, J. A. Moss (La Jolla (USA)) for critical comments on the manuscript and Prof. Dr. M. E. Maier and Prof. Dr. H.-P. Fiedler (Tubing
- oxyB (Vanco_00130, HE589771 38837-40033, +): cytochrome P450. 1st cross-linking C-O-D ring; 3.3 modification reduction
  PMID 20337711: Genome mining in Amycolatopsis balhimycina for ferredoxins capable of supporting cytochrome P450 enzymes involved in glycopeptide antibiotic biosynthesis. (FEMS Microbiol Lett. , 2010) Curator's comment: BLAST id100% Amycolatopsis orientalis_cyp165B3(oxyB) Cytochrome P450 165B3 (Vancomycin biosynthesis protein OxyB) G4V4R5とAA配列は全く同じ。 --- [PMID: 12207020](2002) A. orientalis DSM40040からのoxyA, oxyB, and oxyCのクローニングとシークエンス。 E. coliで発現して可溶性タンパクとして得られたOxyBは、P450-like hemoproteinsに特徴的なUV可視スペクトルを示した。 OxyBを結晶構造解析すると、典型的なP450の折りたたみが見られた。他の類似したP450sと比べてactive siteが開いている。 --- [PMID: 15593150](2004) m-chloro-3-hydroxytyrosineの代わりにtyrosineを含み、A. orientalis DSM40040のvancomycin NRPS PCP6を結合したhexapeptideを用いてOxyBによる変換を調査。hexapeptideはPCPへthioesterとして結合されるときだけ、効率よくmonocyclic peptideをもたらした。 --- [PMID: 17477533](2007) beta-hydroxytyrosineの代わりにtyrosineを含む合成ペプチド基質を用い、OxyBによるHpg4とTyr6の架橋結合(monocyclic peptide形成)は、PCP6に結合したhexapeptideでも、PCP7に結合したheptapeptideでも起こりえることを確認。 代謝回転のためにOxyBは電子を必要とし、酸素分子の存在に依存する。これをふまえ、OxyB反応のメカニズムを提唱している。 Kcat, Km値測定あり。 --- [PMID: 18068978](2008) OxyBによる反応の際に、ラベルした酸素が産物に取り込まれなかったことををふまえ、OxyBによる酸化的カップリング反応のメカニズムを提唱。 また、OxyBは(S)-Tyr6がエピマー(R)-Tyr6であるhexapeptideを用いた基質でもmonocyclic peptideを形成でき、立体特異性を欠くことが示された。 --- [PMID: 18688478](2008) OxyBの基質特異性についてさらに調査。 これまで使用していた合成ペプチド基質hexapeptideのN末側を削除したり、他のAAで置換して反応を確認している。この結果から、C-O-D ringを形成するtripeptide(position 4-6残基、特にHpg)の立体配置と同一性が、OxyBによる認識と代謝回転に重要であることがわかった。 --- [PMID: 20337711](2010) cytochrome P450の反応で電子供給するferredo